alpha-xenorhabdolysin, Xenorhabdus nematophila
Spodoptera littoralis, Comparative Toxicogenomics Database, MeSH C519450

Effects on cell and tissue processes:
- alpha-xenorhabdolysin, Xenorhabdus nematophila results in increased calcium ion import across plasma membrane, in Hemocytes (PMID 12441337)
- alpha-xenorhabdolysin, Xenorhabdus nematophila results in increased necrotic cell death, in Hemocytes (PMID 17229739)
- alpha-xenorhabdolysin, Xenorhabdus nematophila results in increased positive regulation of apoptotic process, in Hemocytes (PMID 17229739)
- alpha-xenorhabdolysin, Xenorhabdus nematophila results in increased positive regulation of cytolysis, in Hemocytes (PMID 12441337)
- Dextrans inhibits the reaction [alpha-xenorhabdolysin, Xenorhabdus nematophila results in increased positive regulation of cytolysis], in Hemocytes (PMID 12441337)
- Polyethylene Glycols inhibits the reaction [alpha-xenorhabdolysin, Xenorhabdus nematophila results in increased positive regulation of cytolysis], in Hemocytes (PMID 12441337)
- Raffinose inhibits the reaction [alpha-xenorhabdolysin, Xenorhabdus nematophila results in increased positive regulation of cytolysis], in Hemocytes (PMID 12441337)
- Sucrose inhibits the reaction [alpha-xenorhabdolysin, Xenorhabdus nematophila results in increased positive regulation of cytolysis], in Hemocytes (PMID 12441337)
- tetrabutylammonium inhibits the reaction [alpha-xenorhabdolysin, Xenorhabdus nematophila results in increased positive regulation of cytolysis], in Hemocytes (PMID 12441337)
- Tetraethylammonium inhibits the reaction [alpha-xenorhabdolysin, Xenorhabdus nematophila results in increased positive regulation of cytolysis], in Hemocytes (PMID 12441337)
